MNXR102807: PI4PLC 20 4 20 4

Reaction: 1D-myo-inositol 1,4-bisphosphate + Dag hs 20 4 20 4 = Pail4p hs 20 4 20 4 + H2O
Not balanced or not checked.
Compounds:
- 1D-myo-inositol 1,4-bisphosphate (MNXM1103941; chebi:58282), C6H10O12P2, charge -4, SMILES O=P([O-])([O-])O[C@H]1[C@H](O)[C@@H](O)[C@H](OP(=O)([O-])[O-])[C@@H](O)[C@H]1O
- Dag hs 20 4 20 4 (MNXM146141; biggM:dag_hs_20_4_20_4)
- Pail4p hs 20 4 20 4 (MNXM147576; biggM:pail4p_hs_20_4_20_4)
- H2O (WATER; mnx:WATER), H2O, charge 0, SMILES [H]O[H]

The same reaction in each source database:
- BiGG PI4PLC_20_4_20_4 (PI4PLC 20 4 20 4): H+ + 1D-myo-Inositol 1,4-bisphosphate + Dag hs 20 4 20 4[c] = H2O H2O + Pail4p hs 20 4 20 4[c]
